Styrene
Homo sapiens, Comparative Toxicogenomics Database, MeSH D020058

Styrene results in increased expression of mRNA:
- EGR1, HSPA1L, IL1B, IL6, TNF, TNFSF10 (PMID 24086524)
- CYP2E1, OGG1, XRCC1 (PMID 21030303)
- CCL2 (PMID 15212811)

Styrene results in increased expression of protein:
- BCL2, CCL2, FOS, RAF1 (PMID 15212811)
- BCL2L1, HSPA1A (PMID 16705669)
- CXCL8 (PMID 17993253)
- PTGS2 (PMID 21801798)

Styrene results in decreased expression of protein:
- BAX, CCR1, LCP2 (PMID 15212811)

Styrene results in decreased expression of mRNA:
- CCR1, LCP2 (PMID 15212811)
- FN1 (PMID 33064461)

Styrene affects the expression of protein:
- TGFB2, TGFBR3 (PMID 16705669)
- JUN (PMID 15212811)

Styrene results in decreased activity of protein:
- ALAD (PMID 16140629)
- CAT (PMID 16169704)

Styrene affects the expression of mRNA:
- TGFB2, TGFBR3 (PMID 16705669)

Styrene results in increased secretion of protein:
- ALB (PMID 15895243)

Styrene results in increased mutagenesis of gene:
- HPRT1 (PMID 11535253)

Interactions in context:
- Styrene promotes the reaction [styrene oxide binds to ALB protein] (PMID 10511253)
- [[Volatile Organic Compounds results in increased abundance of Styrene] which results in increased abundance of mandelic acid] which results in increased expression of ALPL protein (PMID 34668566)
- Styrene promotes the reaction [lipopolysaccharide, E coli O55-B5 results in increased secretion of CCL3 protein] (PMID 36416909)
- CYP1A1 gene polymorphism affects the susceptibility to Styrene (PMID 12604177)
- CYP2E1 gene polymorphism affects the metabolism of Styrene (PMID 12893075, 20117323)
- CYP2E1 gene polymorphism affects the susceptibility to Styrene (PMID 12604177, 14751678, 20117323)
- CYP2E1 gene polymorphism results in decreased metabolism of Styrene (PMID 16125881)
- CYP2E1 gene polymorphism results in increased susceptibility to Styrene (PMID 11535253)
- CYP2E1 protein affects the metabolism of Styrene (PMID 12464798)
- CYP2E1 protein affects the oxidation of Styrene (PMID 16872732)
- CYP2E1 protein results in increased oxidation of Styrene (PMID 1664256)
- CYP2E1 protein results in increased susceptibility to Styrene (PMID 16872732)
- CYP2E1 results in increased metabolism of and results in increased susceptibility to Styrene (PMID 22366341)
- CYP2E1 results in increased metabolism of and results in increased susceptibility to Styrene analog (PMID 22366341)
- [Disulfiram results in decreased activity of CYP2E1 protein] which affects the activity of Styrene (PMID 20470765)
- Glutathione inhibits the reaction [CYP2E1 protein results in increased susceptibility to Styrene] (PMID 16872732)
- GSTM1 protein affects the reaction [CYP2E1 protein affects the metabolism of Styrene] (PMID 12464798)
- S-ethyl glutathione inhibits the reaction [CYP2E1 protein results in increased susceptibility to Styrene] (PMID 16872732)
- Smoke inhibits the reaction [CYP2E1 protein affects the metabolism of Styrene] (PMID 16125881)
- EPHX1 gene polymorphism affects the susceptibility to Styrene (PMID 14751678)
- GSTM1 gene polymorphism affects the susceptibility to Styrene (PMID 12717779, 14751678, 14979085)
- GSTM1 gene polymorphism promotes the reaction [GSTT1 gene polymorphism results in increased susceptibility to Styrene] (PMID 12016165)
- GSTM1 gene polymorphism results in increased susceptibility to Styrene (PMID 12016165)
- GSTP1 exon polymorphism affects the susceptibility to Styrene (PMID 12604177)
- GSTP1 gene polymorphism affects the susceptibility to Styrene (PMID 12397415)
- GSTP1 gene polymorphism promotes the reaction [Styrene results in increased mutagenesis of HPRT1 gene] (PMID 12893075)
- GSTP1 gene polymorphism results in increased susceptibility to Styrene (PMID 11535253)
- GSTT1 gene polymorphism affects the susceptibility to Styrene (PMID 12717779, 14751678)
- GSTT1 gene polymorphism results in increased susceptibility to Styrene (PMID 12016165, 16424821)
- Styrene results in increased expression of and results in increased secretion of IL1B protein (PMID 24086524)
- Styrene results in increased expression of and results in increased secretion of IL6 protein (PMID 24086524)
- NQO1 gene polymorphism affects the susceptibility to Styrene (PMID 14979085)
- OGG1 protein polymorphism affects the susceptibility to Styrene (PMID 19563869)
- Acetylcysteine inhibits the reaction [Styrene results in increased expression of PTGS2 protein] (PMID 21801798)
- SB 203580 inhibits the reaction [Styrene results in increased expression of PTGS2 protein] (PMID 21801798)
- Styrene promotes the reaction [lipopolysaccharide, E coli O55-B5 results in increased secretion of TNF protein] (PMID 36416909)
- Styrene results in increased expression of and results in increased secretion of TNF protein (PMID 24086524)
- Styrene results in increased expression of and results in increased secretion of TNFSF10 protein (PMID 24086524)
- XRCC1 gene polymorphism results in increased susceptibility to Styrene (PMID 15992842)
- XRCC1 protein polymorphism affects the susceptibility to Styrene (PMID 15468052)
- XRCC3 protein polymorphism affects the susceptibility to Styrene (PMID 15468052)

Effects on cell and tissue processes:
- [Volatile Organic Compounds results in increased abundance of Styrene] which affects hemopoiesis, in Blood (PMID 31988427)
- [Volatile Organic Compounds results in increased abundance of Styrene] which affects leukocyte homeostasis, in Leukocytes (PMID 31988427)
- Styrene affects regulation of respiratory gaseous exchange, in Lung (PMID 25108490)
